Stress-activated signalling pathways: starvation test 1 (PW003483)

Organism: Saccharomyces cerevisiae S288C
Source: YMDB

Proteins:
Serine/threonine-protein kinase STE7 (STE7, YDL159W, P06784); Flocculation protein FLO11 (FLO11, YIR019C, P08640); Cell division control protein 24 (CDC24, YAL041W, P11433); Protein STE12 (STE12, YHR084W, P13574); Mitogen-activated protein kinase KSS1 (KSS1, YGR040W, P14681); Ty transcription activator TEC1 (TEC1, YBR083W, P18412); Cell division control protein 42 (CDC42, YLR229C, P19073); Serine/threonine-protein kinase STE11 (STE11, YLR362W, P23561); Protein STE50 (STE50, YCL032W, P25344); Protein BMH1 (BMH1, YER177W, P29311); Tyrosine-protein phosphatase 2 (PTP2, YOR208W, P29461); Aspartic proteinase 3 (YPS1, YLR120C, P32329); Signaling mucin MSB2 (MSB2, YGR014W, P32334); Protein BMH2 (BMH2, YDR099W, P34730); Tyrosine-protein phosphatase MSG5 (MSG5, YNL053W, P38590); Tyrosine-protein phosphatase 3 (PTP3, YER075C, P40048); High osmolarity signaling protein SHO1 (SHO1, YER118C, P40073); Aspartic proteinase MKC7 (MKC7, YDR144C, P53379); Down-regulator of invasive growth 1 (DIG1, YPL049C, Q03063); Down-regulator of invasive growth 2 (DIG2, YDR480W, Q03373); Serine/threonine-protein kinase STE20 (STE20, YHL007C, Q03497); Transcription activator MSS11 (MSS11, YMR164C, Q03825); Protein OPY2 (OPY2, YPR075C, Q06810)

Metabolites:
phosphate